MNXR179951: Bc35

Reaction: diphosphate + C00002_biomass = ATP
Not balanced or not checked.

The same reaction in each source database:
- ModelSEED rxn31636 (Bc35): ATP = PPi + C00002_biomass
